EC 3.4.18.1: cathepsin X (BRENDA) (part 2 of 3)
Reaction: Release of C-terminal amino acid residues with broad specificity, but lacks action on C-terminal proline. Shows weak endopeptidase activity

Activators (+):
- CagA, upregulation of CTSX is more intense in tissue samples of patients with CagA+ Helicobacter pylori than in those with CagA- Helicobacter pylori; Homo sapiens [Krueger 2009]
- Brij 35 (0.01%, 125% of initial activity); Patiria pectinifera [Bak 2013]
- KCl (1 mM, 116% of initial activity); Patiria pectinifera [Bak 2013]
- Triton X-100 (0.01%, 123% of initial activity); Patiria pectinifera [Bak 2013]
- Tween 20 (0.01%, 130% of initial activity); Patiria pectinifera [Bak 2013]

Inhibitors (-):
- cathepsin X inhibiting 2F12 mAb; Homo sapiens [Obermajer 2009b]
- cathepsin X inhibition by mAb 2F12. Migration of primary T cell is reduced by mAb 2F12 by 0.27fold; Homo sapiens [Jevnikar 2009]
- inhibition of cathepsin X with either AMS36 or 2F12mAb; Homo sapiens [Obermajer 2009a]
- recombinant proPoCtX is inhibited by antipain and leupeptin; Paralichthys olivaceus [Ahn 2008]
- the addition of the specific MEK1/2 inhibitor U0126 reduces Helicobacter pylori-stimulated CTSX expression in U937 monocytes, but not in NCI-N87 cells. In NCIN87 cells, the regulation is controlled by p38 and JNK. Inhibition by SB203580 and SP600125 completely abolish the stimulated CTSX protein expression of NCI-N87 cells in response to Helicobacter pylori infection; Homo sapiens [Krueger 2009]
- 1,10-phenanthroline (0.1 mM, 89% inhibition); Patiria pectinifera [Bak 2013]
- 1,10-phenanthroline (0.1 mM, proPoCtX: 51.3% inhibition, native PoCtX: 56.6% inhibition); Paralichthys olivaceus [Ahn 2008]
- AMS36; Mus musculus [Pislar 2017]
- AMS36 (irreversible inhibitor); Homo sapiens [Pecar Fonovic 2015]
- antipain (0.1 mM, 62% inhibition); Patiria pectinifera [Bak 2013]
- antipain (0.1 mM, proPoCtX: 98.6% inhibition, native PoCtX: 97.6% inhibition); Paralichthys olivaceus [Ahn 2008]
- Aprotinin (0.1 mM, proPoCtX: 31.9% inhibition, native PoCtX: 51.3% inhibition); Paralichthys olivaceus [Ahn 2008]
- CA-074; Homo sapiens [Klemencic 2000]
- chicken cystatin; Homo sapiens [Klemencic 2000]
- chymostatin (0.1 mM, proPoCtX: 35.4% inhibition, native PoCtX: 96.9% inhibition); Paralichthys olivaceus [Ahn 2008]
- Co2+ (1 mM, 71% inhibition); Patiria pectinifera [Bak 2013]
- Cu2+ (1 mM, 93% inhibition); Patiria pectinifera [Bak 2013]
- cystatin C; Homo sapiens [Klemencic 2000]
- E-64 (0.1 mM, proPoCtX: 25.6% inhibition, native PoCtX: 98.6% inhibition); Paralichthys olivaceus [Ahn 2008]
- E64 (treatment of cumulus-oocyte-complexes with E64 enhances subsequent rates of blastocyst development following parthenogenetic activation); Bos taurus [Bettegowda 2008]
- EDTA (0.1 mM, 86% inhibition); Patiria pectinifera [Bak 2013]
- EDTA (0.1 mM, proPoCtX: 5.1% inhibition, native PoCtX: 14.2% inhibition); Paralichthys olivaceus [Ahn 2008]
- EGTA (0.1 mM, 84% inhibition); Patiria pectinifera [Bak 2013]
- EGTA (0.1 mM, proPoCtX: 2.2% inhibition, native PoCtX: 25.6% inhibition); Paralichthys olivaceus [Ahn 2008]
- GFG-semicarbazone; Homo sapiens [Klemencic 2000]
- Hg2+ (1 mM, 90% inhibition); Patiria pectinifera [Bak 2013]
- leupeptin (0.1 mM, proPoCtX: 99.1% inhibition, native PoCtX: 95.6% inhibition); Paralichthys olivaceus [Ahn 2008]
- N-ethylmaleimide (0.1 mM, 86% inhibition); Patiria pectinifera [Bak 2013]
- NEM (0.1 mM, proPoCtX: 44.6% inhibition, native PoCtX: 67.0% inhibition); Paralichthys olivaceus [Ahn 2008]
- p-hydroxymercuribenzoate; Rattus norvegicus [Ninjoor 1974]
- pepstatin A (0.1 mM, proPoCtX: 0% inhibition, native PoCtX: 36.0% inhibition); Paralichthys olivaceus [Ahn 2008]
- PMSF (0.1 mM, proPoCtX: 42.2% inhibition, native PoCtX: 37.2% inhibition); Paralichthys olivaceus [Ahn 2008]
- sodium dodecylsulfate (0.01%, 15.6% residual activity); Patiria pectinifera [Bak 2013]
- Stefin A; Homo sapiens [Klemencic 2000]

Ki:
- 0.0000017 mM for Stefin A (pH 5.5, 25°C); Homo sapiens [Klemencic 2000]
- 0.000012 mM for cystatin C (pH 5.5, 25°C); Homo sapiens [Klemencic 2000]
- 0.000015 mM for chicken cystatin (pH 5.5, 25°C); Homo sapiens [Klemencic 2000]
- 0.0166 mM for GFG-semicarbazone (pH 5.5, 25°C); Homo sapiens [Klemencic 2000]

KM:
- 0.001 mM for (2,4-dinitrophenyl)-GFFW (pH 5.1, 37°C); Homo sapiens [Klemencic 2000]
- 0.0018 mM for (2,4-dinitrophenyl)-GFFGW (pH 5.1, 37°C); Homo sapiens [Klemencic 2000]
- 0.0024 mM for (2,4-dinitrophenyl)-GFRFW (pH 5.1, 37°C); Homo sapiens [Klemencic 2000]
- 0.0036 mM for (2,4-dinitrophenyl)-GFFRW (pH 5.1, 37°C); Homo sapiens [Klemencic 2000]
- 0.0037 mM for ortho-aminobenzoyl-Phe-Arg-(2,3-diaminopropionyl)-(2,4-dinitrophenyl)-Pro (pH 5.1, 37°C); Homo sapiens [Klemencic 2000]
- 0.0042 mM for (2,4-dinitrophenyl)-GFRW (pH 5.1, 37°C); Homo sapiens [Klemencic 2000]
- 0.0046 mM for (2,4-dinitrophenyl)-GRFFW (pH 5.1, 37°C); Homo sapiens [Klemencic 2000]
- 0.0083 mM for ortho-aminobenzoyl-Arg-Arg-(2,3-diaminopropionyl)-(2,4-dinitrophenyl)-Pro + (pH 5.1, 37°C); Homo sapiens [Klemencic 2000]
- 0.0105 mM for ortho-aminobenzoyl-Lys-Arg-(2,3-diaminopropionyl)-(2,4-dinitrophenyl)-Pro (pH 5.1, 37°C); Homo sapiens [Klemencic 2000]
- 0.063 mM for CBZ-FR-7-amido-4-methylcoumarin (pH 5.1, 37°C); Homo sapiens [Klemencic 2000]
- 0.13 mM for CBZ-RR-7-amido-4-methylcoumarin (pH 5.1, 37°C); Homo sapiens [Klemencic 2000]
- 0.5 mM for glucagon; Bos taurus [Afroz 1976]
- 0.69 mM for hippuryl-L-Arg (D253R mutant); Homo sapiens [Edge 1998]

kcat:
- 0.007 s-1 for (2,4-dinitrophenyl)-GFFGW (pH 5.1, 37°C); Homo sapiens [Klemencic 2000]
- 0.02 s-1 for 2-aminobenzoyl-Leu-Arg-(2,3-diaminopropionyl)-(2,4-dinitrophenyl)-Pro + (pH 5.1, 37°C); Homo sapiens [Klemencic 2000]
- 0.03 s-1 for (2,4-dinitrophenyl)-GFRFW (pH 5.1, 37°C); Homo sapiens [Klemencic 2000]
- 0.06 s-1 for 2-aminobenzoyl-Arg-Arg-(2,3-diaminopropionyl)-(2,4-dinitrophenyl)-Pro + (pH 5.1, 37°C); Homo sapiens [Klemencic 2000]
- 0.07 s-1 for (2,4-dinitrophenyl)-GFFW (pH 5.1, 37°C); Homo sapiens [Klemencic 2000]
- 0.07 s-1 for 2-aminobenzoyl-Phe-Arg-(2,3-diaminopropionyl)-(2,4-dinitrophenyl)-Pro + (pH 5.1, 37°C); Homo sapiens [Klemencic 2000]
- 0.22 s-1 for benzyloxycarbony-FR-4-methylcoumaryl-7-amide (pH 5.1, 37°C); Homo sapiens [Klemencic 2000]
- 0.23 s-1 for (2,4-dinitrophenyl)-GRFFW (pH 5.1, 37°C); Homo sapiens [Klemencic 2000]
- 0.3 s-1 for (2,4-dinitrophenyl)-GFFRW (pH 5.1, 37°C); Homo sapiens [Klemencic 2000]
- 0.63 s-1 for benzyloxycarbony-RR-4-methylcoumaryl-7-amide (pH 5.1, 37°C); Homo sapiens [Klemencic 2000]
- 0.7 s-1 for (2,4-dinitrophenyl)-GFRW (pH 5.1, 37°C); Homo sapiens [Klemencic 2000]
- 6.08 s-1 for benzyloxycarbony-RR-4-methylcoumaryl-7-amide (pH 5.1, 37°C); Homo sapiens [Klemencic 2000]

kcat/KM:
- 4.17 mM-1 s-1 for bradykinin (pH 5.5); Homo sapiens [Naegler 2010]
- 5.75 mM-1 s-1 for kallidin (pH 5.5); Homo sapiens [Naegler 2010]

Specific activity:
- at day 8 after 5th lumbar spinal nerve transection, CATX activity increases strongly and highly significant in the lumbar segment (59% compared to sham operated animals, 90% compared to naive); Rattus norvegicus [Leichsenring 2008]
- expression and activity of CATX is upregulated in the spinal cord during the development and progression of neuropathic pain in the CNS of the rat 5th lumbar spinal nerve transection model after lesion, the strongest increase in protein content is found in the thoracic segment (87.4%); Rattus norvegicus [Leichsenring 2008]
- 10-15 µmol/min/mg; Bos taurus [Afroz 1976]
- 12-15 µmol/min/mg; Bos taurus [Otto 1975]
- 18.3 µmol/min/mg; Rattus norvegicus [Ninjoor 1974]
- 2.76 µmol/min/mg; Rattus norvegicus [De Lumen 1973]
- 3457 µmol/min/mg (DEAE-Sephagel, 9.48fold purification); Paralichthys olivaceus [Ahn 2008]
- 364.5 µmol/min/mg (cytosol extract); Paralichthys olivaceus [Ahn 2008]

Function:
- malfunction (cathepsin X prevents an effective immune response against Helicobacter pylori infection of THP-1 cells, overview); Homo sapiens [Obermajer 2009b]
- malfunction (more profilin 1-clathrin complexes are present in PC-3 cells when cathepsin X is inhibited by its specific inhibitor AMS36 or silenced by siRNA. As a consequence, the endocytosis of FITC-labeled dextran and transferrin conjugate is significantly increased); Homo sapiens [Pecar Fonovic 2015]
- metabolism (there is a significant release of cathepsin X from activated BV2 and EOC 13.31 cells following a lipopolysaccharide stimulus that coincides with reduced release of the active form of gamma-enolase); Mus musculus [Pislar 2017]
- physiological function (RNAi for cathepsins L and Z confirms that they are critical in degrading polyglutamine-rich proteins (expanded huntingtin exon 1) but not other types of aggregation-prone proteins); Mus musculus [Bhutani 2012]
- physiological function (active cathepsin X enhances adhesion of monocytes/macrophages to fibrinogen and regulates the phagocytosis. By activation of Mac-1 receptor cathepsin X may regulate also the maturation of dendritic cells, a process, which is crucial in the initiation of adaptive immunity. Cathepsin X activates also the other ?2 integrin receptor, LFA-1, which is involved in the proliferation of T lymphocytes. By modulating the activity of LFA-1 cathepsin X causes cytoskeletal rearrangements and morphological changes of T lymphocytes enhancing ameboid-like migration in 2-D and 3-D barriers and increasing homotypic aggregation. The cleavage of C-terminal amino acids of alpha and gamma enolase by cathepsin X abolishes their neurotrophic activity affecting neuronal cell survival and neuritogenesis. Role of cathepsin X in cell signaling, detailed overview); Homo sapiens [Kos 2009]
- physiological function (cathepsin B2 is expressed only in early stages of the parasite and may be involved in digestion of host connective tissues and evasion of the host immune system during their penetration and migration); Fasciola gigantica [Chantree 2012]
- physiological function (cathepsin X cleaves profilin 1 C-terminal Tyr1391, affecting binding of poly-L-proline ligands and, consequently, tumor cell migration and invasion. Tyr139 is important for proper function of profilin 1 as a tumor suppressor. Cleaving off Tyr139 prevents the binding of clathrin, a poly-L-proline ligand involved in endocytosis); Homo sapiens [Pecar Fonovic 2015]
- physiological function (cathepsin X generates peptide receptor agonists and acts as a type I kininase. It is a cysteine-type carboxypeptidase and able to modulate the kallikreinkinin system through carboxyterminal processing of the small peptide hormones bradykinin and kallidin. Cathepsin X as an alternative possible link between the kallikreinkinin system and the reninangiotensin system in that it not only cleaves kinins C-terminally, but also converts angiotensin I to angiotensin II, reaction of EC 3.6.15.1); Homo sapiens [Naegler 2010]
- physiological function (cathepsin X plays an important role in the pathogenes of atherosclerosis. It aids in the migration of T-lymphocytes and the release of cytokines. Cathepsin X may aid in the migration of immune cells within the lesion and is predominately implicated in T-lymphocyte signaling and secretion of cytokines that stimulate the proliferation of smooth muscle cells. It may also play a role in localizing inflammatory cells to the shoulder of unstable plaques); Homo sapiens [Zhao 2016]
- physiological function (cathepsin X, a cysteine protease, regulates T-cell migration by interaction with lymphocyte function associated antigen-1, LFA-1. Gradual cleavage of LFA-1 by cathepsin X enables the transition between intermediate and high affinity LFA-1, an event that is crucial for effective T-cell migration, overview); Homo sapiens [Jevnikar 2009]
- physiological function (cathepsin X-mediated beta2 integrin activation results in membrane nanotube outgrowth, nanotube structures and mechanism of membrane nanotube formation in T cells through LFA-1 integrin activation by the cysteine protease cathepsin X, mechanism of nanotube formation follows homotypic T cell contact formation,mechanism pf LFA-1 iuntegrin activation, overview); Homo sapiens [Obermajer 2009a]
- physiological function (cathepsins X promotes epithelial-mesenchymal transition of tumor cells); Homo sapiens [Mitrovic 2017]
- physiological function (cysteine cathepsin proteases are primarily involved in endolysosomal degradation, but also function extracellularly and in the nucleus. Cathepsin X is secreted by human osteoblasts, digests CXCL-12 and impairs adhesion of hematopoietic stem and progenitor cells, i.e. HSPC s, to osteoblasts. Cathepsin X can influence HSPC trafficking in the bone marrow); Homo sapiens [Staudt 2010]
- physiological function (downregulation of cathepsin X expression by siRNA attenuates the neuronal death caused by 6-hydroxydopamine. Treatment with specific cathepsin X inhibitor AMS36 protects cells against 6-hydroxydopamine mediated cytotoxicity, resulting in reduced cell death and apoptosis.Inhibitor AMS36 reverses 6-hydroxydopamine-induced loss of tyrosine hydroxylase and attenuates 6-hydroxydopamine-induced activation of caspase-3. Cathepsin X may be responsible for dopamine neuron death, involved in the pathogenic cascade event for the neurodegenerative disorders, such as Parkinson's disease); Rattus norvegicus [Pislar 2014]
- physiological function (synergistic antitumor effects of combined cathepsin B and cathepsin Z deficiencies on breast cancer progression and metastasis in mice, overview); Mus musculus [Sevenich 2010]
- physiological function (the molecular target of cathepsin X in tumor cells is profilin 1, a known tumor suppressor and regulator of actin cytoskeleton dynamics. Cathepsin X cleaves off the C-terminal Tyr139 of profilin 1, affecting binding of poly-L-proline ligands and, consequently, tumor cell migration and invasion. Tyr139 is important for proper function of profilin 1 as a tumor suppressor. Cleaving off Tyr139 prevents the binding of clathrin, a poly-L-proline ligand involved in endocytosis); Homo sapiens [Pecar Fonovic 2015]
- physiological function (up-regulated expression and increased release and activity of microglial cathepsin X leads to microglia activation-mediated neurodegeneration); Mus musculus [Pislar 2017]

Expression:
- down-regulated (Helicobacter pylori antigens from subjects with gastritis, who are successful in eradicating the infection after antibiotic therapy, decrease the membrane expression of cathepsin X in THP-1 cells); Homo sapiens [Obermajer 2009b]
- up-regulated (Helicobacter pylori antigens from subjects with gastritis, who are unsuccessful in eradicating the infection after antibiotic therapy, increase the membrane expression of cathepsin X in THP-1 cells); Homo sapiens [Obermajer 2009b]
- up-regulated (the enzyme is upregulated in several types of cancer); Homo sapiens [Pecar Fonovic 2015]

Localisation:
- although cathepsin X is a lysosomal protease, its localization and trafficking is dependent on the state of cell activation, and it is translocated towards the plasma membrane upon leukocyte activation; Homo sapiens [Obermajer 2009a]
- subcellular localization in aged and pathological brain tissues, overview, no activity in the extracellular space; Mus musculus [Wendt 2007]
- subcellular localization, overview; Homo sapiens [Wendt 2007]
- cell surface; Mus musculus [Vasiljeva 2006]
- cell surface (cathepsin X is localized on the cell surface of primary osteoblasts); Homo sapiens [Staudt 2010]
- cytoplasm (somal); Homo sapiens [Wendt 2007]
- cytoplasm (somal, enzyme in close proximity to the mitochondria, the rough endoplasmic reticulum, and the nuclear membrane); Mus musculus [Wendt 2007]
- cytoplasm (surrounding the yolk granules, in oocytes); Cyprinus carpio [Kao 2008]
- cytosol; Paralichthys olivaceus [Ahn 2008]
- endoplasmic reticulum (luminal protein-protein interactions between components of the cargo system in the endoplasmic reticulum for secretion of cargo proteins, e.g. cathepsin C or cathepsin Z, involve the cargo transport receptor ERGIC-53, i.e. endoplasmic reticulum-Golgi intermediate compartment protein of 53 kDa, with its luminal interaction partner MCFD2, i.e. multiple coagulation factor deficiency protein 2, overview); Homo sapiens [Nyfeler 2007]
- external encapsulating structure (dislocation of CTPZ from the cortical granules); Cyprinus carpio [Kao 2008]
- extracellular (secretion); Homo sapiens [Staudt 2010]
- Golgi apparatus (luminal protein-protein interactions between components of the cargo system in the endoplasmic reticulum for secretion of cargo proteins, e.g. cathepsin C or cathepsin Z, involve the cargo transport receptor ERGIC-53, i.e. endoplasmic reticulum-Golgi intermediate compartment protein of 53 kDa, with its luminal interaction partner MCFD2, i.e. multiple coagulation factor deficiency protein 2, overview); Homo sapiens [Nyfeler 2007]
- lysosome; Rattus norvegicus, Mus musculus, Bos taurus, Homo sapiens [Ninjoor 1974, De Lumen 1973, Vasiljeva 2006, Bettegowda 2008, Wendt 2007, Obermajer 2008, Nyfeler 2006, Leichsenring 2008, Kos 2009, Obermajer 2009a, Obermajer 2009b, Sevenich 2010, Mitrovic 2017]
- lysosome (multivesicular bodies and lipofuscin granules); Mus musculus [Wendt 2007]
- peroxisome; Rattus norvegicus [Leichsenring 2008]
- plasma membrane; Mus musculus, Homo sapiens [Vasiljeva 2006, Lechner 2006, Obermajer 2009a]
- plasma membrane (cathepsin X shows marked co-localization with Mac-1 integrin receptor on the plasma membrane of differentiated THP-1 cells primed with Helicobacter pylori antigen of group A of therapy-resistant strains. Priming with Helicobacter pylori antigen of groupB of therapy-susceptible strains results in less extensive co-localization with Mac-1); Homo sapiens [Obermajer 2009b]
- plasma membrane (dislocation of CTPZ from the cortical granules); Cyprinus carpio [Kao 2008]
- yolk granule (association with, after fertilization); Cyprinus carpio [Kao 2008]

Source tissue:
- cathepsin X is a lysosomal cysteine protease, found predominantly in cells of monocyte/macrophage lineage; Homo sapiens [Kos 2009]
- cathepsin X shows marked co-localization with Mac-1 integrin receptor on the plasma membrane of differentiated THP-1 cells primed with Helicobacter pylori antigen of group A of therapy-resistant strains. Priming with Helicobacter pylori antigen of groupB of therapy-susceptible strains results in less extensive co-localization with Mac-1; Homo sapiens [Obermajer 2009b]
- enzyme is found in whole body extracts of metacercariae , newly excysted juveniles and 2 week-old juveniles, but not in 3, 4 week-old juveniles and adult flukes, with presence of cathepsin B2 only in the caecal epithelium of metacercariae, newly excysted juveniles and 2 week-old juveniles; Fasciola gigantica [Chantree 2012]
- no enzyme secretion from hematopoietic stem and progenitor cells, e.g. CD34+ HSPC, G292 cells; Homo sapiens [Staudt 2010]
- strongly upregulated in infected gastric mucosa and intestinal-type gastric cancer; Homo sapiens [Krueger 2009]
- the cell lines MCF-10A neoT and MDA-MB 231 are negative for cathepsin; Homo sapiens [Kos 2005]
- tissue distribution, immunohistochemic analysis, overview; Mus musculus, Homo sapiens [Wendt 2007]
- wide tissue distribution of enzyme expression; Cyprinus carpio [Kao 2008]
- alimentary canal; Paralichthys olivaceus [Ahn 2008]
- astrocyte; Mus musculus [Wendt 2007]
- blood plasma; Homo sapiens [Nไgler 2006]
- bone marrow (cathepsin X can be secreted by nonhematopoietic bone marrow cells in an activated form); Homo sapiens [Staudt 2010]
- bone marrow stromal cell; Homo sapiens [Staudt 2010]
- brain; Mus musculus, Paralichthys olivaceus, Rattus norvegicus [Wendt 2007, Ahn 2008, Leichsenring 2008]
- brain (the enzyme is associated with plaques in Alzheimer patients, overview); Homo sapiens [Wendt 2007]
- brain stem; Mus musculus, Homo sapiens [Wendt 2007]
- breast cancer cell; Mus musculus [Sevenich 2010]
- BV-2 cell (microglial cell); Mus musculus [Pislar 2017]
- CAL-72 cell (an osteoblastic cell line); Homo sapiens [Staudt 2010]
- central nervous system (healthy, aging, and pathological, expression patterns of cathepsin X, overview); Mus musculus [Wendt 2007]
- cerebellum; Mus musculus, Homo sapiens [Wendt 2007]
- cerebral cortex; Mus musculus [Wendt 2007]
- cerebral cortex (of healthy individuals and Alzheimer patients); Homo sapiens [Wendt 2007]
- dendritic cell; Homo sapiens [Kos 2005]
- EOC-13.31 cell (microglial cell); Mus musculus [Pislar 2017]
- eye; Paralichthys olivaceus [Ahn 2008]
- gastric cancer cell; Homo sapiens [Krueger 2005]
- gastric mucosa (upregulation in gastric cancer compared to non-neoplastic mucosa. Patients with Helicobacter pylori gastritis show significantly higher cathepsin X mRNA (2.5fold) and protein (1.6fold) expression than Helicobacter pylori-negative partients); Homo sapiens [Krueger 2005]
- gill; Paralichthys olivaceus [Ahn 2008]
- glial cell; Homo sapiens [Wendt 2007]
- glial cell (the enzyme is upregulated in glia cells of degenerating brain regions in a transgenic mouse model of amyotrophic lateral sclerosis); Mus musculus [Wendt 2007]
- granulosa cell (in oocytes); Cyprinus carpio [Kao 2008]
- heart; Paralichthys olivaceus [Ahn 2008]
- HeLa cell; Homo sapiens [Nyfeler 2006]
- intestine; Paralichthys olivaceus [Ahn 2008]
- JURKAT cell; Homo sapiens [Obermajer 2008, Obermajer 2009a]
- KG-1 cell; Homo sapiens [Obermajer 2008]
- KG-1 cell (a human myeloblast cell line, derived from bone marrow aspirate obtained from male with erythroleukemia that evolved into acute myelogenous leukemia. KG-1 cells differentiate to macrophage like cells, express significant amount of cathepsin X); Homo sapiens [Obermajer 2009c]
- kidney; Paralichthys olivaceus [Ahn 2008]
- L87/4 cell (a bone marrow stromal cell line); Homo sapiens [Staudt 2010]
- L88/5 cell (a bone marrow stromal cell line); Homo sapiens [Staudt 2010]
- leukocyte; Homo sapiens [Nไgler 2006]
- liver; Rattus norvegicus, Homo sapiens, Paralichthys olivaceus, Mus musculus [Ninjoor 1974, Klemencic 2000, Guncar 2000, Ahn 2008, Bhutani 2012]
- liver (most abundant expression); Patiria pectinifera [Bak 2013]
- lung; Mus musculus [Vasiljeva 2006]
- lung (protein level of cathespin X does not differ significantly between matched pairs of lung tumor and adjacent lung tissue ontained from patients with lung cancer); Homo sapiens [Kos 2005]
- lung cancer cell (protein level of cathespin X does not differ significantly between matched pairs of lung tumor and adjacent lung tissue ontained from patients with lung cancer); Homo sapiens [Kos 2005]
- macrophage; Homo sapiens [Kos 2009]
- macrophage (tumor-associated); Mus musculus [Vasiljeva 2006]
- MCF-7 cell; Homo sapiens [Mitrovic 2017]
- microglia; Mus musculus [Wendt 2007]
- Mo-T cell; Homo sapiens [Obermajer 2008]
- monocyte; Homo sapiens [Kos 2005, Kos 2009]
- monocyte (in germinal centers of secondary follicles in lymph nodes); Homo sapiens [Kos 2005]
- muscle; Paralichthys olivaceus [Ahn 2008]
- NCI-N87 cell (human gastric epithelial cell); Homo sapiens [Krueger 2009]
- neuron; Mus musculus, Rattus norvegicus, Homo sapiens [Wendt 2007, Leichsenring 2008, Obermajer 2009c]
- oligodendrocyte (very low enzyme content); Mus musculus [Wendt 2007]
- oocyte (enzyme mRNA accumulation during maturation); Cyprinus carpio [Kao 2008]
- osteoblast; Homo sapiens [Staudt 2010]
- ovarian cumulus cell (cumulus cells surrounding germinal vesicle oocytes harvested from adult versus prepubertal animals, developmental expression profile, overview, the enzyme expression is severalfold higher in prepubertal cells); Bos taurus [Bettegowda 2008]
- ovarian follicle; Bos taurus [Bettegowda 2008]
- PC-12 cell; Rattus norvegicus [Pislar 2014]
- PC-3 cell (human prostate cancer cell); Homo sapiens [Pecar Fonovic 2015]
- PC-3 cell (prostate cancer cell); Homo sapiens [Pecar Fonovic 2015]
- pyloric cecum; Paralichthys olivaceus [Ahn 2008]
- spinal cord; Mus musculus, Homo sapiens [Wendt 2007]
- spinal cord (grey and white matter); Rattus norvegicus [Leichsenring 2008]
- spleen; Bos taurus, Paralichthys olivaceus [Otto 1975, Ahn 2008]
- stomach; Paralichthys olivaceus [Ahn 2008]
- T-cell; Homo sapiens [Jevnikar 2009]
- T-lymphocyte; Homo sapiens [Obermajer 2009a]
- THP-1 cell (primary); Homo sapiens [Obermajer 2009b]
- U-937 cell; Homo sapiens [Kos 2005, Obermajer 2006, Obermajer 2008]
- U-937 cell (monocytic); Homo sapiens [Krueger 2009]
- umbilical vein endothelial cell (the enzyme accumulates in vesicles at lamellipodia); Homo sapiens [Lechner 2006]

References:
[Edge 1998] Edge, M.; Forder, C.; Hennam, J.; Lee, I.; Tonge, D.; Hardern, I.; Fitton, J.; Eckersley, K.; East, S.; Shufflebotham, A.; Blakey, D.; Slater, A. Engineered human carboxypeptidase B enzymes that hydrolyse hippuryl-L-glutamic acid: reversed-polarity mutants (1998), Protein Eng., 11, 1229-1234.
[Afroz 1976] Afroz, H.; Otto, K.; Mueller, R.; Fuhge, P. On the specificity of bovine spleen cathepsin B2 (1976), Biochim. Biophys. Acta, 452, 503-509.
[Ninjoor 1974] Ninjoor, V.; Taylor, S.L.; Tappel, A.L. Purification and characterization of rat liver lysosomal cathepsin B2 (1974), Biochim. Biophys. Acta, 370, 308-321.
[De Lumen 1973] De Lumen, B.O.; Tappel, A.L. Histone hydrolase activity of rat liver lysosomal cathepsin B2 (1973), Biochim. Biophys. Acta, 293, 217-225.
[Otto 1975] Otto, K.; Riesenkönig, H. Improved purification of cathepsin B1 and cathepsin B2 (1975), Biochim. Biophys. Acta, 379, 462-475.
[Klemencic 2000] Klemencic, I.; Carmona, A.K.; Cezari, M.H.; Juliano, M.A.; Juliano, L.; Guncar, G.; Turk, D.; Krizaj, I.; Turk, V.; Turk, B. Biochemical characterization of human cathepsin X revealed that the enzyme is an exopeptidase, acting as carboxymonopeptidase or carboxydipeptidase (2000), Eur. J. Biochem., 267, 5404-5412.
[Guncar 2000] Guncar, G.; Klemencic, I.; Turk, B.; Turk, V.; Karaoglanovic-Carmona, A.; Juliano, L.; Turk, D. Crystal structure of cathepsin X: a flip-flop of the ring of His23 allows carboxy-monopeptidase and carboxy-dipeptidase activity of the protease (2000), Structure Fold. Des., 8, 305-313.
[Kos 2005] Kos, J.; Sekirnik, A.; Premzl, A.; Zavasnik Bergant, V.; Langerholc, T.; Turk, B.; Werle, B.; Golouh, R.; Repnik, U.; Jeras, M.; Turk, V. Carboxypeptidases cathepsins X and B display distinct protein profile in human cells and tissues (2005), Exp. Cell Res., 306, 103-113.
[Obermajer 2006] Obermajer, N.; Premzl, A.; Zavasnik Bergant, T.; Turk, B.; Kos, J. Carboxypeptidase cathepsin X mediates beta(2)-integrin-dependent adhesion of differentiated U-937 cells (2006), Exp. Cell Res., 312, 2515-2527.
[Nไgler 2006] Nไgler, D.K.; Lechner, A.M.; Oettl, A.; Kozaczynska, K.; Scheuber, H.P.; Gippner-Steppert, C.; Bogner, V.; Biberthaler, P.; Jochum, M. An enzyme-linked immunosorbent assay for human cathepsin X, a potential new inflammatory marker (2006), J. Immunol. Methods, 308, 241-250.
[Krueger 2005] Krueger, S.; Kalinski, T.; Hundertmark, T.; Wex, T.; Kuster, D.; Peitz, U.; Ebert, M.; Nagler, D.K.; Kellner, U.; Malfertheiner, P.; Naumann, M.; Rocken, C.; Roessner, A. Up-regulation of cathepsin X in Helicobacter pylori gastritis and gastric cancer (2005), J. Pathol., 207, 32-42.
[Vasiljeva 2006] Vasiljeva, O.; Papazoglou, A.; Krueger, A.; Brodoefel, H.; Korovin, M.; Deussing, J.; Augustin, N.; Nielsen, B.S.; Almholt, K.; Bogyo, M.; Peters, C.; Reinheckel, T. Tumor cell-derived and macrophage-derived cathepsin B promotes progression and lung metastasis of mammary cancer (2006), Cancer Res., 66, 5242-5250.
[Nyfeler 2007] Nyfeler, B.; Hauri, H.P. Visualization of protein interactions inside the secretory pathway (2007), Biochem. Soc. Trans., 35, 970-973.
[Bettegowda 2008] Bettegowda, A.; Patel, O.V.; Lee, K.B.; Park, K.E.; Salem, M.; Yao, J.; Ireland, J.J.; Smith, G.W. Identification of novel bovine cumulus cell molecular markers predictive of oocyte competence: functional and diagnostic implications (2008), Biol. Reprod., 79, 301-309.
[Kao 2008] Kao, C.M.; Huang, F.L. Cloning and expression of carp cathepsin Z: Possible involvement in yolk metabolism (2008), Comp. Biochem. Physiol. B, 149, 541-551.
[Wendt 2007] Wendt, W.; Zhu, X.R.; Luebbert, H.; Stichel, C.C. Differential expression of cathepsin X in aging and pathological central nervous system of mice (2007), Exp. Neurol., 204, 525-540.
[Obermajer 2008] Obermajer, N.; Repnik, U.; Jevnikar, Z.; Turk, B.; Kreft, M.; Kos, J. Cysteine protease cathepsin X modulates immune response via activation of beta2 integrins (2008), Immunology, 124, 76-88.
[Lechner 2006] Lechner, A.M.; Assfalg-Machleidt, I.; Zahler, S.; Stoeckelhuber, M.; Machleidt, W.; Jochum, M.; Naegler, D.K. RGD-dependent binding of procathepsin X to integrin alphavbeta3 mediates cell-adhesive properties (2006), J. Biol. Chem., 281, 39588-39597.
[Nyfeler 2006] Nyfeler, B.; Zhang, B.; Ginsburg, D.; Kaufman, R.J.; Hauri, H.P. Cargo selectivity of the ERGIC-53/MCFD2 transport receptor complex (2006), Traffic, 7, 1473-1481.
[Ahn 2008] Ahn, S.J.; Kim, N.Y.; Jeon, S.J.; Sung, J.H.; Je, J.E.; Seo, J.S.; Kim, M.S.; Kim, J.K.; Chung, J.K.; Lee, H.H. Molecular cloning, tissue distribution and enzymatic characterization of cathepsin X from olive flounder (Paralichthys olivaceus) (2008), Comp. Biochem. Physiol. B, 151, 203-212.
[Krueger 2009] Krueger, S.; Kuester, D.; Bernhardt, A.; Wex, T.; Roessner, A. Regulation of cathepsin X overexpression in H. pylori-infected gastric epithelial cells and macrophages (2009), J. Pathol., 217, 581-588.
[Leichsenring 2008] Leichsenring, A.; Baecker, I.; Wendt, W.; Andriske, M.; Schmitz, B.; Stichel, C.C.; Luebbert, H. Differential expression of cathepsin S and X in the spinal cord of a rat neuropathic pain model (2008), BMC Neurosci., 9, 80.
[Kos 2009] Kos, J.; Jevnikar, Z.; Obermajer, N. The role of cathepsin X in cell signaling (2009), Cell Adh. Migr., 3, 164-166.
[Obermajer 2009a] Obermajer, N.; Jevnikar, Z.; Doljak, B.; Sadaghiani, A.M.; Bogyo, M.; Kos, J. Cathepsin X-mediated beta2 integrin activation results in nanotube outgrowth (2009), Cell. Mol. Life Sci., 66, 1126-1134.
[Obermajer 2009b] Obermajer, N.; Magister, S.; Kopitar, A.N.; Tepes, B.; Ihan, A.; Kos, J. Cathepsin X prevents an effective immune response against Helicobacter pylori infection (2009), Eur. J. Cell Biol., 88, 461-471.
[Jevnikar 2009] Jevnikar, Z.; Obermajer, N.; Pecar-Fonovi?, U.; Karaoglanovic-Carmona, A.; Kos, J. Cathepsin X cleaves the beta2 cytoplasmic tail of LFA-1 inducing the intermediate affinity form of LFA-1 and alpha-actinin-1 binding (2009), Eur. J. Immunol., 39, 3217-3227.
[Staudt 2010] Staudt, N.D.; Aicher, W.K.; Kalbacher, H.; Stevanovic, S.; Carmona, A.K.; Bogyo, M.; Klein, G. Cathepsin X is secreted by human osteoblasts, digests CXCL-12 and impairs adhesion of hematopoietic stem and progenitor cells to osteoblasts (2010), Haematologica, 95, 1452-1460.
[Naegler 2010] Naegler, D.K.; Kraus, S.; Feierler, J.; Mentele, R.; Lottspeich, F.; Jochum, M.; Faussner, A. A cysteine-type carboxypeptidase, cathepsin X, generates peptide receptor agonists (2010), Int. Immunopharmacol., 10, 134-139.
[Obermajer 2009c] Obermajer, N.; Doljak, B.; Jamnik, P.; Fonovic, U.P.; Kos, J. Cathepsin X cleaves the C-terminal dipeptide of alpha- and gamma-enolase and impairs survival and neuritogenesis of neuronal cells (2009), Int. J. Biochem. Cell Biol., 41, 1685-1696.
[Sevenich 2010] Sevenich, L.; Schurigt, U.; Sachse, K.; Gajda, M.; Werner, F.; Mueller, S.; Vasiljeva, O.; Schwinde, A.; Klemm, N.; Deussing, J.; Peters, C.; Reinheckel, T. Synergistic antitumor effects of combined cathepsin B and cathepsin Z deficiencies on breast cancer progression and metastasis in mice (2010), Proc. Natl. Acad. Sci. USA, 107, 2497-2502.
[Bak 2013] Bak, H.J.; Kim, M.S.; Kim, N.Y.; Go, H.J.; Han, J.W.; In Jo, H.; Ahn, S.J.; Park, N.G.; Chung, J.K.; Lee, H.H. Molecular cloning, expression, and enzymatic analysis of cathepsin X from starfish (Asterina pectinifera) (2013), Appl. Biochem. Biotechnol., 169, 847-861.
[Chantree 2012] Chantree, P.; Wanichanon, C.; Phatsara, M.; Meemon, K.; Sobhon, P. Characterization and expression of cathepsin B2 in Fasciola gigantica (2012), Exp. Parasitol., 132, 249-256.
[Bhutani 2012] Bhutani, N.; Piccirillo, R.; Hourez, R.; Venkatraman, P.; Goldberg, A.L. Cathepsins L and Z are critical in degrading polyglutamine-containing proteins within lysosomes (2012), J. Biol. Chem., 287, 17471-17482.
[Pislar 2014] Pislar, A.H.; Zidar, N.; Kikelj, D.; Kos, J. Cathepsin X promotes 6-hydroxydopamine-induced apoptosis of PC12 and SH-SY5Y cells (2014), Neuropharmacology, 82, 121-131.
[Zhao 2016] Zhao, C.F.; Herrington, D.M. The function of cathepsins B, D, and X in atherosclerosis (2016), Am. J. Cardiovasc. Dis., 6, 163-170 .
[Mitrovic 2017] Mitrovic, A.; Pecar Fonovic, U.; Kos, J. Cysteine cathepsins B and X promote epithelial-mesenchymal transition of tumor cells (2017), Eur. J. Cell Biol., 96, 622-631 .
[Pislar 2017] Pislar, A.; Bozic, B.; Zidar, N.; Kos, J. Inhibition of cathepsin X reduces the strength of microglial-mediated neuroinflammation (2017), Neuropharmacology, 114, 88-100 .
[Pecar Fonovic 2015] Pecar Fonovic, U.; Kos, J. Cathepsin X cleaves profilin 1 C-terminal Tyr139 and influences clathrin-mediated endocytosis (2015), PLoS ONE, 10, e0137217 .